lncRNA: HEIH (hepatocellular carcinoma up-regulated EZH2-associated long non-coding RNA)
Species: Homo sapiens
Database: OmniPath curated lncRNA targets

Targets, direction not stated (1):
- EZH2 (enhancer of zeste 2 polycomb repressive complex 2 subunit): LncRNADisease; PMID 21769904
